RAD51AP1: innate immunity interactions
Curated in InnateDB. Organism: Homo sapiens.

- APP physically associates with RAD51AP1 (physical association). protein array, PMID 21832049